Reaction: 3 tetradecanoyl-CoA + 6 octadecanoyl-CoA + 4 hexadecanoyl-CoA + 54 (9Z)-octadecenoyl-CoA + 131 hexadecenoyl-CoA + 2 Hexacosanoyl-CoA + 2 fecosterol = 2 fecosterol ester, yeast-specific + 200 CoA
Not balanced or not checked.
Compounds:
- tetradecanoyl-CoA (MNXM1104283; chebi:57385), C35H58N7O17P3S, charge -4, SMILES CCCCCCCCCCCCCC(=O)SCCNC(=O)CCNC(=O)[C@H](O)C(C)(C)COP(=O)([O-])OP(=O)([O-])OC[C@H]1O[C@@H](N2C=NC3=C2N=CN=C3N)[C@H](O)[C@@H]1OP(=O)([O-])[O-]
- octadecanoyl-CoA (MNXM1104352; chebi:57394), C39H66N7O17P3S, charge -4, SMILES CCCCCCCCCCCCCCCCCC(=O)SCCNC(=O)CCNC(=O)[C@H](O)C(C)(C)COP(=O)([O-])OP(=O)([O-])OC[C@H]1O[C@@H](N2C=NC3=C2N=CN=C3N)[C@H](O)[C@@H]1OP(=O)([O-])[O-]
- hexadecanoyl-CoA (MNXM1106160; chebi:57379), C37H62N7O17P3S, charge -4, SMILES CCCCCCCCCCCCCCCC(=O)SCCNC(=O)CCNC(=O)[C@H](O)C(C)(C)COP(=O)([O-])OP(=O)([O-])OC[C@H]1O[C@@H](N2C=NC3=C2N=CN=C3N)[C@H](O)[C@@H]1OP(=O)([O-])[O-]
- (9Z)-octadecenoyl-CoA (MNXM1364155; chebi:57387), C39H64N7O17P3S, charge -4, SMILES CCCCCCCC/C=C\CCCCCCCC(=O)SCCNC(=O)CCNC(=O)[C@H](O)C(C)(C)COP(=O)([O-])OP(=O)([O-])OC[C@H]1O[C@@H](N2C=NC3=C2N=CN=C3N)[C@H](O)[C@@H]1OP(=O)([O-])[O-]
- hexadecenoyl-CoA (MNXM56353; chebi:24549)
- Hexacosanoyl-CoA (MNXM727223; seedM:cpd15241)
- fecosterol (MNXM731707; chebi:17038), C28H46O, charge 0, SMILES C=C(CC[C@@H](C)[C@H]1CC[C@H]2C3=C(CC[C@]12C)[C@@]1(C)CC[C@H](O)C[C@@H]1CC3)C(C)C
- fecosterol ester, yeast-specific (MNXM11548; seedM:cpd16883)
- CoA (MNXM727276; chebi:57287), C21H32N7O16P3S, charge -4, SMILES CC(C)(COP(=O)([O-])OP(=O)([O-])OC[C@H]1O[C@@H](N2C=NC3=C2N=CN=C3N)[C@H](O)[C@@H]1OP(=O)([O-])[O-])[C@@H](O)C(=O)NCCC(=O)NCCS

The same reaction in each source database:
- ModelSEED: 0.02 Palmitoyl-CoA + 0.03 strcoa + 0.015 Myristoyl-CoA + 0.01 Fecosterol + 0.655 Hexadecenoyl-CoA + 0.01 Hexacosanoyl-CoA + 0.27 Octadecenoyl-CoA = CoA + 0.935 H+ + 0.01 fecosterol ester, yeast-specific

Names: Acyl-CoA:fecosterol acyltransferase, yeast-specific; FECOSTAT_SC

Source identifiers: ModelSEED rxn13287
MetaNetX MNXR144836
